Transport, Endoplasmic Reticular in Plasmodium vivax Sal-1
Subsystem of iAM_Pv461, a genome-scale metabolic model of Plasmodium vivax Sal-1. It holds 1 reaction.
The model file names no subsystems; reactions are grouped by the subsystem or pathway that their identifiers have in BiGG, VMH, KEGG or MetaCyc, so a group may be only a fragment of its pathway.

reaction | equation | compartment | EC | gene rule | PMID
Htr: H transporter, endoplasmic reticulum | H+ [cytosol] <-> H+ [endoplasmic reticulum] | several | - | - | -